# Nr4a3 (nuclear receptor subfamily 4, group A, member 3)

Organism: Mus musculus
Source: TRRUST v2
Content: regulatory links found by sentence-based text mining and checked by hand

Repressed targets (1):
- Kcnb1 (potassium voltage gated channel, Shab-related subfamily, member 1): PMID 16972792

Targets, direction not stated (1):
- Ucp1 (uncoupling protein 1 (mitochondrial, proton carrier)): PMID 18238829
